From purines to purinergic signalling: molecular functions and human diseases
From purines to purinergic signalling: molecular functions and human diseases. Zhao Huang, et al. Signal Transduct Target Ther. 2021;6:162. PMC8079716, F2

De novo and salvage pathway for purine synthesis. PRPP generated from glycolysis and pentose phosphate pathway (green) serves as substrate for de novo purine synthesis (blue background). After 10-step reaction catalysed by six enzymes with different functional domains, IMP is produced as the end of de novo pathway. Salvage pathway (orange background) is mainly catalysed by two enzymes, namely HPRT and APRT. In this pathway, PRPP is also needed, and several nucleosides serve as co-substrates for the production of nucleotides. The final metabolite uric acid is further oxidised by uricase (grey), which is expressed in most organisms but lost in humans and a part of primates

Automatic matches of the figure's words to Homo sapiens gene names (unchecked): PPAT, WNK3, ATIC, AIR, PAICS
Automatic matches of the figure's words to Mus musculus gene names (unchecked): Ppat, Gars1, Gart, Atic, Paics, Adsl, Aprt
